Glycan: GD1a analog
KEGG glycan G04379
Also called: (Gal)2 (GalNAc)1 (Glc)1 (Neu5Ac)2 (P)1

Properties:
* Mass: 1370.1
* Composition: (Gal)2 (GalNAc)1 (Glc)1 (Neu5Ac)2 (P)1
